Several serum metabolites, altered with significance on day 16 with disease in targeted analysis, share the common glycolysis/tricarboxylic acid (TCA) pathway
Variations in diet cause alterations in microbiota and metabolites that follow changes in disease severity in a multiple sclerosis model. J. E. Libbey, et al. Benef Microbes. ;9(3):495-513. PMC5918152, F3

Several serum metabolites, altered with significance on day 16 with disease in targeted analysis, share the common glycolysis/tricarboxylic acid (TCA) pathway. Grey arrows indicate multi-step reactions. The data presented in table format are discussed in the Metabolomics portion of the Results section; metabolites that were altered In 2 or more of the comparisons are similarly shaded in . * P<0.05.Abbreviations: 2-DG = 2-deoxyglucose; Glucose/Fructose-6-P = glucose/fructose-6-phosphate; Fru-1,6-diP = fructose-1,6-diphosphate; 3/2-PGA = 3/2-phosphoglycerate; PEP = phosphoenolpyruvate; 3-HPP Acid = 3-(3-hydroxyphenyl)propanoic acid; 3-HA Acid = 3-hydroxyanthranilic acid; Hyp = 4-hydroxyproline; 2-KG Acid = 2-ketoglutaric acid; Succ-CoA = succinyl-CoA; Auto = autoclaved; Irrad = irradiated.
